Regulon: YhcF regulon
Organism: Clostridium difficile 630
Source: RegPrecise 3
Regulator type: Transcription factor
Size: 10 genes in 3 operons
Method: comparative genomics reconstruction; positions are relative to the first gene's start codon
Biological process: Multidrug resistance; Multidrug efflux
Regulator family: GntR/Others
Regulator locus tag: CD1617, CD1606
Regulog: YhcF - Clostridia-2

Regulated operons:
Operon yhcF2-yhcG-yhcI-CD1609-yhcI-CD1611
  Sites: AGTGTATTAATCGTATAATACACT at -113 (score 5.9); AGTGTACTATCGTATTAATACACT at -39 (score 6.2)
  yhcF2 (CD1606): Transcriptional regulator, GntR family
  yhcG (CD1607): ABC-type multidrug transport system, ATPase component
  yhcI (CD1608): ABC-type multidrug transport system, permease component
  CD1609: hypothetical protein
  yhcI (CD1610): ABC-type multidrug transport system, permease component
  CD1611: hypothetical protein
Operon yhcF-yhcG-yhcI
  Site: ATTGTATTAACAACTTAATACAAT at -46 (score 6.4)
  yhcF (CD1617): Transcriptional regulator, GntR family
  yhcG (CD1618): ABC-type multidrug transport system, ATPase component
  yhcI (CD1619): ABC-type multidrug transport system, permease component
Operon vanZ
  Site: ATTGTATTAATAAAATAATACAAT at -45 (score 6.9)
  vanZ (CD1240): Teicoplanin resistance protein
